MNXR163931: reaction in the MetaNetX namespace

Reaction: 12-ethyl-71,71-dihydroxy-8-propylbacteriochlorophyllide c + 5'-deoxyadenosine + H(+) + L-methionine = S-adenosyl-L-methionine + 12-ethyl-71-hydroxy-8-propylbacteriochlorophyllide c + H2O
Mass and charge balanced.
Compounds:
- 12-ethyl-71,71-dihydroxy-8-propylbacteriochlorophyllide c (MNXM1096779; metacycM:CPD-19770), C36H38MgN4O6, charge -2, SMILES CCCC1=C(C(O)O)C2=CC3=C(C(C)O)C(C)=C4C(C)=C5[C@@H](C)[C@H](CCC(=O)[O-])C6=N5~[Mg]5(N7C(=CC1=N2~5)C(CC)=C1C(=O)[CH-]C6=C17)N34
- 5'-deoxyadenosine (MNXM1103313; chebi:17319), C10H13N5O3, charge 0, SMILES C[C@H]1O[C@@H](N2C=NC3=C2N=CN=C3N)[C@H](O)[C@@H]1O
- H(+) (MNXM1; mnx:PROTON), H, charge 1, SMILES [H+]
- L-methionine (MNXM738804; chebi:57844), C5H11NO2S, charge 0, SMILES CSCC[C@H]([NH3+])C(=O)[O-]
- S-adenosyl-L-methionine (MNXM1363767; chebi:59789), C15H23N6O5S, charge 1, SMILES C[S+](CC[C@H]([NH3+])C(=O)[O-])C[C@H]1O[C@@H](N2C=NC3=C2N=CN=C3N)[C@H](O)[C@@H]1O
- 12-ethyl-71-hydroxy-8-propylbacteriochlorophyllide c (MNXM163641; metacycM:CPD-18877), C36H38MgN4O5, charge -2, SMILES CCCC1=C(CO)C2=CC3=C(C(C)O)C(C)=C4C(C)=C5[C@@H](C)[C@H](CCC(=O)[O-])C6=N5~[Mg]5(N7C(=CC1=N2~5)C(CC)=C1C(=O)[CH-]C6=C17)N34
- H2O (WATER; mnx:WATER), H2O, charge 0, SMILES [H]O[H]

The same reaction in each source database:
- MetaCyc RXN-18420: S-adenosyl-L-methionine + 12-ethyl-71-hydroxy-8-propylbacteriochlorophyllide c + H2O => 12-ethyl-71,71-dihydroxy-8-propylbacteriochlorophyllide c + 5'-deoxyadenosine + L-methionine + H+
